whiA regulon
Corynebacterium glutamicum ATCC 13032, Abasy Atlas

Regulator gene: cg1792

Activated targets (4):
- cg2363, hypothetical protein: strong evidence
- WhcD-WhiA: strong evidence
- dtsR1 (cg0812), acetyl/propionyl-COA carboxylase subunit beta: strong evidence
- ftsZ (cg2366), cell division protein FtsZ: strong evidence
